# DNA-binding protein H-NS
KEGG ortholog K03746
Symbol: hns

## Functional classification
  KEGG Orthology (KO) > Brite Hierarchies > Protein families: genetic information processing > Chromosome and associated proteins
  KEGG Orthology (KO) > Brite Hierarchies > Protein families: genetic information processing > DNA repair and recombination proteins
  Chromosome and associated proteins > Prokaryotic type > Nucleoid associated proteins > HNS (histone-like nucleoid structuring protein)
  DNA repair and recombination proteins > Prokaryotic type > DSBR (double strand breaks repair) > NHEJ (non-homologous end-joining) > SHDIR (short-homology-dependent illegitimate recombination) > Supressor

## Genes in model organisms
  Escherichia coli K-12 MG1655: hns

## Cross-references
  COG: COG2916

## References
  Dame RT. The role of nucleoid-associated proteins in the organization and compaction of bacterial chromatin. Mol Microbiol 56:858-70 (2005) doi:10.1111/j.1365-2958.2005.04598.x
  Ko M and Park C. Two novel flagellar components and H-NS are involved in the motor function of Escherichia coli. J Mol Biol 303:371-82 (2000) doi:10.1006/jmbi.2000.4147
